2-Oxo-4-hydroxy-5-aminovalerate (cpd03532) in ModelSEED biochemistry

formula C5H9NO4, charge 0, mass 147.0; SMILES [NH3+]C[C@H](O)CC(=O)C(=O)[O-]; InChIKey ICMJZHFYQVZYQN-GSVOUGTGSA-N

Synonyms: 2-keto-4-hdyroxy-5-aminovalerate; 2-keto-4-hydroxy-5-amino-valerate; 2-keto-4-hydroxy-5-aminovalerate

KEGG C05941; MetaCyc 2-KETO-4-HYDROXY-5-AMINO-VALERATE

Consumed in:
- 2-Oxo-4-hydroxy-5-aminovalerate => H2O + H+ + 1-Pyrroline-4-hydroxy-2-carboxylate (rxn03073)
- 2-Oxo-4-hydroxy-5-aminovalerate => NH3 + 2,5-Dioxopentanoate (rxn16113)